SynGO synapse annotation of Rpl4
GO-CAM causal activity model. Organism: Rattus norvegicus.
Rationale: PSD fractions were prepared from rat forebrains and cerebellums and subjected to mass spectrometry. 13/11/2017 Pim - Proteins are compared as ratio's between forebrain and cerebellum abundance implying expression in both brain area's.. Experimental description: Subspecies, age or other: not specified.

Annotated activities:
1. activity of Rpl4 [cell fractionation, mass spectrometry: PMID 16507876]
   occurs in: postsynaptic density (part of forebrain) [PMID 16507876]
2. activity of Rpl4 [cell fractionation, mass spectrometry: PMID 16507876]
   occurs in: postsynaptic density (part of cerebellum) [PMID 16507876]

Gene products: Rpl4